# Fenofibrate
KEGG compound C07586

[Properties]
- Formula: C20H21ClO4
- Exact mass: 360.1128
- Mol weight: 360.83

[Comment]
- Same as: D00565

[Cross-references]
- CAS: 49562-28-9
- PubChem: 9788
- PDB-CCD: J3O[PDBj]
- NIKKAJI: J10.021H
